Adenosine kinase (gene ADK, UniProt P55263, HMDBP00640, locus 10q11-q24); also called AK, Adenosine 5'-phosphotransferase

Organism: Homo sapiens
EC: 2.7.1.20, 2.7.1.-
General function: Involved in adenosine kinase activity
Specific function: ATP dependent phosphorylation of adenosine and other related nucleoside analogs to monophosphate derivatives. Serves as a potential regulator of concentrations of extracellular adenosine and intracellular adenine nucleotides.
Domains: PfkB (PF00294)

Reactions
reaction R00185 (experimental data)

Associated metabolites
Adenosine monophosphate; Adenosine (PMID 17056128); Magnesium; Propranolol; Adenosine triphosphate; ADP; Ribavirin (PMID 15917509, 17379518)

Pathways
AMP biosynthesis via salvage pathway; Azathioprine Action Pathway (SMP00427); Mercaptopurine Action Pathway (SMP00428); Mercaptopurine Metabolism Pathway (SMP00609); Purine metabolism (map00230); Thioguanine Action Pathway (SMP00430)

Gene Ontology
Biological process: adenosine metabolic process; purine nucleobase metabolic process; AMP salvage; dATP biosynthetic process; positive regulation of T cell proliferation; purine ribonucleoside salvage; purine-containing compound salvage
Cellular component: cytosol; nucleus
Function: catalytic activity; transferase activity; transferase activity, transferring phosphorus-containing groups; kinase activity; nucleobase, nucleoside, nucleotide kinase activity; nucleoside kinase activity; adenosine kinase activity
Molecular function: metal ion binding; ATP binding; adenosine kinase activity; phosphotransferase activity, alcohol group as acceptor
Process: metabolic process; biosynthetic process; cellular biosynthetic process; heterocycle biosynthetic process; purine salvage; purine ribonucleoside salvage

References
PMID 15489334, PMID 19413330, PMID 15164054, PMID 8577746, PMID 8917457, PMID 9070863, PMID 9843365, PMID 12112843